Organism: Homo sapiens

Receptors in cell-cell communication lists:
- CFTR (Cystic fibrosis transmembrane conductance regulator): listed by MetaLinksDB; metabolite inhibition; score 816; score 815
- PPARG (Peroxisome proliferator-activated receptor gamma): listed by MetaLinksDB; metabolite binding; score 826; metabolite activation
- SLC22A1 (Solute carrier family 22 member 1): listed by MetaLinksDB; metabolite inhibition; score 700
- SLC22A11 (Solute carrier family 22 member 11): listed by MetaLinksDB; metabolite inhibition; score 724
- SLC22A6 (Solute carrier family 22 member 6): listed by MetaLinksDB; metabolite inhibition; score 749
- SLC22A7 (Solute carrier family 22 member 7): listed by MetaLinksDB; metabolite inhibition; score 726
- SLC22A9 (Organic anion transporter 7): listed by MetaLinksDB; metabolite inhibition; score 724
- SLC5A8 (Sodium-coupled monocarboxylate transporter 1): listed by MetaLinksDB; metabolite inhibition; score 726

Ligand: Ibuprofen